Curated lipid reactions of one Saccharomyces cerevisiae S288c enzyme (SwissLipids):

1. 1 1,2-diacyl-sn-glycero-3-phospho-1D-myo-inositol + 1 Ceramide => 1 Ceramide phosphoinositols + 1 1,2-diacyl-sn-glycerol (RHEA:55589)

The entry described above is AUR1 (Inositol phosphorylceramide synthase catalytic subunit AUR1, P36107), Saccharomyces cerevisiae S288c.